Protein: ELMO2 (engulfment and cell motility 2)
Species: Homo sapiens
Database: PhosphoSitePlus regulatory sites
Protein type: Cytoskeletal; Motility/polarity/chemotaxis
UniProt: Q96JJ3

Modified sites with a known effect (1):
- Y713 phosphorylation: IPKEPSSyDFVYHYG | process: carcinogenesis, induced; cell motility, induced | PMID 25332238
